1-butenesulfenate (cpd23956) in ModelSEED biochemistry

formula C4H8OS, charge 0, mass 104.0; SMILES CC/C=C/SO; InChIKey NGMITSIERXESJI-ONEGZZNKSA-N

Synonyms: (E)-1-butenesulfenate; (E)-1-butenesulfenic acid; (E)-but-1-en-1-SO-peroxol; (E)-S-but-1-en-1-ylthiohydroperoxide; 1-butenesulfenic acid; BSA

MetaCyc CPD-13605; ChEBI 183058

Formed in:
- H2O + (E)-S-(1-butenyl) cysteine S-oxide <=> NH3 + Pyruvate + 1-butenesulfenate (rxn23062, EC 4.4.1.-)
- (E)-S-(1-butenyl) cysteine S-oxide <=> Dehydroalanine + 1-butenesulfenate (rxn45456)
Consumed in:
- 1-butenesulfenate <=> (Z)-butanethiol-S-oxide (rxn23063)